Organism: Homo sapiens
EC: 3.1.1.3

Reactions catalysed:
DG(16:0/16:0/0:0) + Water => Palmitic acid + MG(0:0/16:0/0:0)
MG(0:0/16:0/0:0) + Water => Glycerol + Palmitic acid
TG(16:0/16:0/16:0) + Water => DG(16:0/16:0/0:0) + Palmitic acid

Function:
Hepatic lipase has the capacity to catalyze hydrolysis of phospholipids, mono-, di-, and triglycerides, and acyl-CoA thioesters. It is an important enzyme in HDL metabolism. Hepatic lipase binds heparin.

Enzyme or complex: Hepatic triacylglycerol lipase (LIPC, UniProt P11150)